A drug

## Properties
Formula: C23H28ClN3O5S
Exact mass: 493.1438
Mol weight: 494.00

## Efficacy
Antidiabetic, Hypoglycemic

## Diseases
Type 2 diabetes mellitus

## Targets
ABCC8(SUR1)/KCNJ11(KIR6.2)

## Pathways of the targets
ABC transporters (hsa02010)
Insulin secretion (hsa04911)
Type II diabetes mellitus (hsa04930)

## Metabolism
Enzyme: CYP2C9, CYP3A4

## Class
Antidiabetic agent
DG01508  Sulfonylurea receptor agonist
DG01734  Sulfonylurea
DG02044  Hypoglycemic agent
DG01734  Sulfonylurea
Metabolizing enzyme substrate
DG01642  CYP2C9 substrate
DG01633  CYP3A/CYP3A4 substrate
DG02913  CYP3A4 substrate

This drug is Glyburide (USP).
KEGG drug D00336
Also called: Glibenclamide (JP19/INN); Diabeta (TN); Glynase (TN); Micronase (TN)

## Products
GLYBURIDE (A-S Medication Solutions), GLYBURIDE (A-S Medication Solutions), GLYBURIDE (A-S Medication Solutions), GLYBURIDE (A-S Medication Solutions), GLYBURIDE (A-S Medication Solutions), GLYBURIDE (Amneal Pharmaceuticals of New York LLC), GLYBURIDE (Aphena Pharma Solutions - Tennessee), GLYBURIDE (Bryant Ranch Prepack), GLYBURIDE (Bryant Ranch Prepack), GLYBURIDE (Bryant Ranch Prepack), GLYBURIDE (Bryant Ranch Prepack), GLYBURIDE (Cadila Healthcare Limited), GLYBURIDE (Cadila Pharmaceuticals Limited), GLYBURIDE (Denton Pharma), GLYBURIDE (Denton Pharma), GLYBURIDE (Denton Pharma), GLYBURIDE (Denton Pharma), GLYBURIDE (DirectRX), GLYBURIDE (Direct_Rx), GLYBURIDE (Heritage Pharmaceuticals Inc. d/b/a Avet Pharmaceuticals), GLYBURIDE (Hikma Pharmaceuticals USA), GLYBURIDE (Modavar Pharmaceuticals LLC), GLYBURIDE (Nivagen Pharmaceuticals), GLYBURIDE (NuCare Pharmaceuticals), GLYBURIDE (NuCare Pharmaceuticals), GLYBURIDE (NuCare Pharmaceuticals), GLYBURIDE (NuCare Pharmaceuticals), GLYBURIDE (NuCare Pharmaceuticals), GLYBURIDE (NuCare Pharmaceuticals), GLYBURIDE (NuCare Pharmaceuticals), GLYBURIDE (NuCare Pharmaceuticals), GLYBURIDE (NuCare Pharmaceuticals), GLYBURIDE (NuCare Pharmceuticals), GLYBURIDE (Orient Pharma), GLYBURIDE (Pharmaceutical Associates), GLYBURIDE (Preferred Pharmaceuticals), GLYBURIDE (Proficient Rx LP), GLYBURIDE (Proficient Rx LP), GLYBURIDE (Proficient Rx LP), GLYBURIDE (Quality Care Products), GLYBURIDE (REMEDYREPACK), GLYBURIDE (REMEDYREPACK), GLYBURIDE (REMEDYREPACK), GLYBURIDE (REMEDYREPACK), GLYBURIDE (REMEDYREPACK), GLYBURIDE (REMEDYREPACK), GLYBURIDE (RPK Pharmaceuticals), GLYBURIDE (TEVA Pharmaceuticals USA), GLYBURIDE (Teva Pharmaceuticals USA), GLYBURIDE (Teva Pharmaceuticals USA), GLYBURIDE (Zydus Pharmaceuticals (USA))

## Classification
Anatomical Therapeutic Chemical (ATC) classification > A ALIMENTARY TRACT AND METABOLISM > A10 DRUGS USED IN DIABETES > A10B BLOOD GLUCOSE LOWERING DRUGS, EXCL. INSULINS > A10BB Sulfonylureas > A10BB01 Glibenclamide
USP drug classification > Blood Glucose Regulators > Antidiabetic Agents > Sulfonylureas > Glyburide
Therapeutic category of drugs in Japan > 3  Agents affecting metabolism > 39  Other agents affecting metabolism > 396  Antidiabetic agents > 3961  Sulfonylureas
Drug groups > Antidiabetic agent > DG01508  Sulfonylurea receptor agonist > DG01734  Sulfonylurea
Drug groups > Antidiabetic agent > DG02044  Hypoglycemic agent > DG01734  Sulfonylurea
Drug groups > Metabolizing enzyme substrate > DG01642  CYP2C9 substrate
Drug groups > Metabolizing enzyme substrate > DG01633  CYP3A/CYP3A4 substrate > DG02913  CYP3A4 substrate
Target-based classification of drugs > Transporters > ABC transporters > ABCC subfamily > ABCC8(SUR1)/KCNJ11(KIR6.2)
Drugs listed in the Japanese Pharmacopoeia > Chemicals
New drug approvals in Europe [br08329.html] > European public assessment reports (EPAR) authorised medicine
Drug metabolizing enzymes and transporters [br08309.html] > Drug metabolizing enzymes
Pharmacogenomic biomarkers [br08341.html] > Polymorphisms and mutations affecting drug response

## Comment
Sulfonylurea
Same as: C07022
Therapeutic category: 3961
ATC code: A10BB01
Product: D00336<JP/US>
Product (mixture): D10266<US>

## Cross-references
CAS: 10238-21-8
PubChem: 7847402
ChEBI: 5441
PDB-CCD: GBM[PDBj]
LigandBox: D00336
J-GLOBAL: J3.430D
